# 22-Hydroxydocosanoate <=> 22-Oxodocosanoate
KEGG reaction R09456

Equation:
22-Hydroxydocosanoate <=> 22-Oxodocosanoate

Compounds:
  22-Hydroxydocosanoate (C19623, C22H44O3)
  22-Oxodocosanoate (C19624, C22H42O3)

Substrate-product pairs:
  22-Hydroxydocosanoate / 22-Oxodocosanoate (RC00087)

Pathways:
  Cutin, suberine and wax biosynthesis (map00073)

Enzymes:
  (EC 1.1.-.-)

Orthologs:
  fatty acid omega-hydroxy dehydrogenase (ACE, HTH, K15403): Arabidopsis HTH

Comment:
  omega-hydroxy fatty acid dehydrogenase
